Porphyrin and chlorophyll metabolism in Lactiplantibacillus plantarum
Subsystem of Ankrah2021 - Genome scale metabolic model of Drosophila gut microbe Lactobacillus plantarum (BioModels MODEL2002040006), a genome-scale metabolic model of Lactiplantibacillus plantarum. It holds 1 reaction and 2 genes.

reaction | equation | compartment | EC | gene rule | PMID
Ferroxidase | 4 Fe2+ + 4 H+ + O2 => 4 Fe3+ + 2 H2O | cytoplasm | 1.16.3.1 | LpDm1_2541 or LpDm1_0946 | -